# Factor V activator RVV-V alpha (UniProt P18964, HMDBP12691); also called Russel's viper venom FV activator alpha, Snake venom serine protease, RVV-V alpha, SVSP

Organism: Daboia siamensis
EC: 3.4.21.95
Specific function: Venom serine protease that activates factor V (F5) in a calcium-independent manner. It cleaves the Arg(1545)-Ser(1546) linkage in the human factor V molecule. Induces the coagulation of mammalian plasma.
Domains: Trypsin (PF00089)

## Associated metabolites
Bz-Arg-OEt

## Gene Ontology
Cellular component: extracellular region
Molecular function: serine-type endopeptidase activity; toxin activity

## References
PMID 16807918, PMID 3053712